MNXR154737: Metabolism (Formation/Degradation) of ArgPheArg

Reaction: 2 L-arginine (MNXM739527) + L-phenylalanine (MNXM741664) = Arginyl-Phenylalanine-Arginine (MNXM744631) + 2 H2O (WATER)
Mass and charge balanced.
Compounds:
- L-arginine (MNXM739527; chebi:32682), C6H15N4O2, charge 1, SMILES NC(=[NH2+])NCCC[C@H]([NH3+])C(=O)[O-]
- L-phenylalanine (MNXM741664; chebi:58095), C9H11NO2, charge 0, SMILES [NH3+][C@@H](CC1=CC=CC=C1)C(=O)[O-]
- Arginyl-Phenylalanine-Arginine (MNXM744631; biggM:argphearg), C21H37N9O4, charge 2, SMILES NC(=[NH2+])NCCC[C@@H](N)C(=O)N[C@@H](CC1=CC=CC=C1)C(=O)N[C@H](CCCNC(N)=[NH2+])C(=O)O
- H2O (WATER; mnx:WATER), H2O, charge 0, SMILES [H]O[H]

The same reaction in each source database:
- BiGG ARGPHEARGr (Metabolism (Formation/Degradation) of ArgPheArg): 2 L-Arginine + L-Phenylalanine = 2 H2O H2O + Arginyl-Phenylalanine-Arginine
